Ligand: escitalopram
Type: synthetic organic, approved drug

Targets:
- SERT [SLC6A4] (inhibitor, inhibition; pKd 8.7; human; PMID 27049939)
- SERT [SLC6A4] (inhibitor, inhibition, selective; pIC50 9.0; human; PMID 19720528)